Causal activity model. Organism: Danio rerio.

1. activity of cd59a
   occurs in: Schwann cell [PMID 35748863]
   is causally upstream of or within step 2 (regulation of inflammatory response) [PMID 35748863]

2. regulation of inflammatory response
   occurs in: Schwann cell [PMID 35748863]
   is causally upstream of or within step 3 (Schwann cell proliferation) [PMID 35748863]

3. Schwann cell proliferation
   occurs in: Schwann cell [PMID 35748863]
   is causally upstream of or within step 4 (myelination of posterior lateral line nerve axons) [PMID 35748863]

4. myelination of posterior lateral line nerve axons
   occurs in: posterior lateral line nerve [PMID 35748863]

Gene products: cd59a

Model: Schwann cell development regulated by cd59 Drer